Reaction class: C2x-C8y:*-S2a:C2x+C5x-C8x+C8y; C5x-C8y:*-*:C2x+C5x+O5x-C8x+C8y+O1a; C5x-C8y:*-*:C2x+C5x+O5x-C8y+C8y+O1a
KEGG reaction class RC02644 (atom-type changes at the reaction centre, the different atoms and the matched atoms)

[Substrate-product pairs]
  Dopaquinone / Cysteinyldopa

[Reactions]
  Dopaquinone + L-Cysteine <=> Cysteinyldopa (R08848)
